One lipid class (a kind of Ganglioside GT1a), from SwissLipids.
SMILES: [C@@]1(O[C@H]2[C@H]([C@H](O[C@H]([C@@H]2O)O[C@@H]3[C@H](O[C@@H](OC[C@@H]([C@@H](CCCCCCCCCCCCCCCCC)O)NC(=O)*)[C@@H]([C@H]3O)O)CO)CO)O[C@H]4[C@@H]([C@H]([C@@H](O)[C@H](O4)CO)O[C@H]5[C@@H]([C@@H](O[C@]6(O[C@]([C@@H]([C@H](C6)O)NC(C)=O)([C@@H]([C@H](O[C@]7(O[C@]([C@@H]([C@H](C7)O)NC(C)=O)([C@@H]([C@@H](CO)O)O)[H])C(=O)[O-])CO)O)[H])C([O-])=O)[C@H]([C@H](O5)CO)O)O)NC(C)=O)(O[C@]([C@H](NC(=O)C)[C@H](C1)O)([C@@H]([C@H](O)CO)O)[H])C([O-])=O

This is Ganglioside GT1a(d20:0).